MAP2K1-RAF1 complex
Homo sapiens, CORUM

The MAPK/ERK kinase MEK is a shared effector of the frequent cancer drivers KRAS and BRAF, and was found to form a complex with RAF1 (PMID: 32927473)

Synonyms: MEK1-RAF1 complex
Functions: MAPK cascade; protein serine/threonine kinase binding
Disease: V211D mutation in MEK1 causes resistance to MEK Inhibitors in colon cancer (PMID: 31227518).
Drugs: The MEK inhibitor trametinib binds KSR-MEK but disrupts the related RAF-MEK complex (PMID: 32927473).
Cell line: HEK293 cells, HCT116 cells
Purification: coimmunoprecipitation; western blot; x-ray crystallography
Reference: PMID 32927473

Subunits (2):
- MAP2K1 (mitogen-activated protein kinase kinase 1): Dual specificity mitogen-activated protein kinase kinase 1
- RAF1 (Raf-1 proto-oncogene, serine/threonine kinase): RAF proto-oncogene serine/threonine-protein kinase
